Pyrimidine-Nucleosides (cpd28004) in ModelSEED biochemistry

formula C5H8O3R2, charge 0; SMILES *[C@@H]1[C@H](O)[C@@H](CO)O[C@H]1*

Synonyms: a pyrimidine nucleoside; pyrimidine nucleoside

MetaCyc Pyrimidine-Nucleosides

Consumed in:
- Phosphate + Pyrimidine-Nucleosides <=> Ribose 1-phosphate + Pyrimidine-Bases (rxn20642, EC 2.4.2.2)
- H2O + Pyrimidine-Nucleosides <=> Pyrimidine-Bases + RIBOSE (rxn20786, EC 3.2.2.8)
- H2O + H+ + Pyrimidine-Nucleosides <=> D-Ribose + Pyrimidine-Bases (rxn41300, EC 3.2.2.8)